Organism: Psychrobacter cryohalolentis (strain ATCC BAA-1226 / DSM 17306 / VKM B-2378 / K5)

Sub-pathway: pyridoxal 5'-phosphate from pyridoxamine 5'-phosphate
Step 1 of 1: Pyridoxine/pyridoxamine 5'-phosphate oxidase, gene pdxH (Pcryo_1007), UniProt Q1QC15, EC 1.4.3.5
  pyridoxamine 5'-phosphate + O2 + H2O = pyridoxal 5'-phosphate + H2O2 + NH4(+) [RHEA:15817]
  pyridoxine 5'-phosphate + O2 = pyridoxal 5'-phosphate + H2O2 [RHEA:15149]
  Cofactors: FMN
  Evidence for the pathway: by sequence model

Sub-pathway: pyridoxal 5'-phosphate from pyridoxine 5'-phosphate
Step 1 of 1: Pyridoxine/pyridoxamine 5'-phosphate oxidase, gene pdxH (Pcryo_1007), UniProt Q1QC15, EC 1.4.3.5
  pyridoxamine 5'-phosphate + O2 + H2O = pyridoxal 5'-phosphate + H2O2 + NH4(+) [RHEA:15817]
  pyridoxine 5'-phosphate + O2 = pyridoxal 5'-phosphate + H2O2 [RHEA:15149]
  Cofactors: FMN
  Function: Catalyzes the oxidation of either pyridoxine 5'-phosphate (PNP) or pyridoxamine 5'-phosphate (PMP) into pyridoxal 5'-phosphate (PLP).
  Evidence for the pathway: by sequence model

Pathway: pyridoxal 5'-phosphate salvage (cofactor metabolism) in Psychrobacter cryohalolentis (strain ATCC BAA-1226 / DSM 17306 / VKM B-2378 / K5).
